MNXR116973: RXN-11491.c

Reaction: sucrose (MNXM1104180) + stellariose (MNXM21878) = raffinose (MNXM1108339) + 1(F)-alpha-D-galactosylraffinose (MNXM735098)
Mass and charge balanced.
Compounds:
- sucrose (MNXM1104180; chebi:17992), C12H22O11, charge 0, SMILES OC[C@H]1O[C@@](CO)(O[C@H]2O[C@H](CO)[C@@H](O)[C@H](O)[C@H]2O)[C@@H](O)[C@@H]1O
- stellariose (MNXM21878; metacycM:CPD-12463), C30H52O26, charge 0, SMILES OC[C@H]1O[C@H](OC[C@H]2O[C@H](O[C@]3(CO[C@H]4O[C@H](CO)[C@H](O)[C@H](O)[C@H]4O)O[C@H](CO)[C@@H](O)[C@@H]3O)[C@H](O)[C@@H](O)[C@@H]2O[C@H]2O[C@H](CO)[C@H](O)[C@H](O)[C@H]2O)[C@H](O)[C@@H](O)[C@H]1O
- raffinose (MNXM1108339; chebi:16634), C18H32O16, charge 0, SMILES OC[C@H]1O[C@H](OC[C@H]2O[C@H](O[C@]3(CO)O[C@H](CO)[C@@H](O)[C@@H]3O)[C@H](O)[C@@H](O)[C@@H]2O)[C@H](O)[C@@H](O)[C@H]1O
- 1(F)-alpha-D-galactosylraffinose (MNXM735098; chebi:27603), C24H42O21, charge 0, SMILES OC[C@H]1O[C@H](OC[C@H]2O[C@H](O[C@]3(CO[C@H]4O[C@H](CO)[C@H](O)[C@H](O)[C@H]4O)O[C@H](CO)[C@@H](O)[C@@H]3O)[C@H](O)[C@@H](O)[C@@H]2O)[C@H](O)[C@@H](O)[C@H]1O
EC numbers: 2.4.1

The same reaction in each source database:
- MetaCyc RXN-11491: raffinose + lychnose => stellariose + sucrose
- ModelSEED rxn21870 (RXN-11491.c): Melitose + lychnose = Sucrose + stellariose
